# Apo-[carboxylase]
KEGG compound C06249
Also called: [Biotin carboxyl-carrier protein]-L-lysine

Properties
  Formula: C7H13N3O2R2

Reactions
  Biotinyl-5'-AMP + Apo-[carboxylase] <=> AMP + Holo-[carboxylase] (R05145, EC 6.3.4.10, 6.3.4.11)

Comment
  Generic compound in reaction hierarchy

Cross-references
  PubChem: 8488
  ChEBI: 2777
